LSG1 (Homo sapiens): relations recorded in Comparative Toxicogenomics Database

LSG1 is affected by 17beta-estradiol [PMID 31614463]; FR900359 [PMID 37730182]; Lactic Acid [PMID 30851411]; acrolein [PMID 32699268]; aflatoxin B1 [PMID 30157460]; all-trans-retinoic acid [PMID 33167477]; alpha-pinene [PMID 32699268]; amphotericin B [PMID 20849824]; benzo[a]pyrene [PMID 27901495, 30157460]; bisphenol A [PMID 31629898]; caffeine [PMID 35688186]; cisplatin [PMID 20849824, 27392435]; copper(II) sulfate [PMID 19549813]; cyclophosphamide [PMID 20849824]; cyclosporin A [PMID 25562108]; methotrexate [PMID 24449571]; ozone [PMID 32699268]; phenol red [PMID 31629898]; ribonucleotide; sodium arsenite [PMID 30528433]; sunitinib [PMID 31533062]; valproic acid [PMID 17292431, 23179753, 25979313, 29154799]; volatile organic compound [PMID 32699268].